Organism: Homo sapiens
Source: DisGeNet, disease

Members (2):
MAMLD1, MTM1

Category: Myotubular Myopathy with Abnormal Genital Development